Pathway figure: ErbB Receptors in the Biology and Pathology of the Aerodigestive Tract
Paper: ErbB Receptors in the Biology and Pathology of the Aerodigestive Tract. Sarah Morgan, et al. Exp Cell Res. ;315(4):572-582. PMC2657476, F1
Possible Homo sapiens genes, matched automatically to the figure's text: EGFR, GAB1, GRB2, STAT3, PDK1, SRC, BAD, BCL2
Possible Mus musculus genes, matched automatically to the figure's text: Egfr, Gab1, Grb2, Stat3, Pdk1, Src, ras, Bad, Bcl2

Caption: EGFR is activated by ligand binding and subsequent receptor heterodimerization or homodimerization which leads to receptor autophosphorylation. EGFR can be transactivated by G-protein-coupled receptors (GPCR). GRPR activates Src leading to activation of PDK1 and PI3K, whereby TACE cleaves EGFR proligand and activates EGFR. EGFR can also be transactivated by cell adhesion molecules such as E-cadherin from neighboring tumor cells. The EGFR-E-cadherin complex activates EGFR and leads to MAPK signaling allowing for cell survival during the early stages of metastasis. EGFR activation leads to five primary signaling cascades. 1) MAPK: EGFR phosphorylation recruits Grb2 and Sos (adaptor proteins) that bind EGFR at Y1092 and Y1110 or alternately Grb2 and Sos bind via Shc at Y1172 and Y1197. Raf-1 is activated and the MAPK signaling cascade is activated resulting in cell survival, proliferation and differentiation; 2) STATs: STATs can be activated by interacting directly with EGFR or through Src-mediated EGFR signaling. Once phosphorylated STATs homodimerize or heterodimerize and are translocated to the nucleus where they induce the transcription of target genes that lead to cell cycle progression, angiogenesis, and apoptotic inhibition; 3) Src: Can be activated by binding directly to EGFR at Y915 and Y944 and can also activate EGFR by phosphorylating EGFR at Y845. Downstream of EGFR, Src can activate the STAT pathway or the PI3K pathway. Activation of Src is implicated in cell proliferation, migration, adhesion, angiogenesis and immune function; 4) PLCγ: Binds directly to EGFR and activates the MAPK pathway through PKC and the PI3K pathway leading to AKT activation. This results in migration and invasion; and 5) PI3K: Involved in many pathways and results in activation of AKT that leads to apoptotic resistance, cell growth, invasion and migration.
